A lipid-related gene of Danio rerio (LIPID MAPS Proteome Database).

GO process: phosphatidylinositol phosphorylation (IEA)
Domains: Inositol monophosphatase, conserved site; Inositol monophosphatase, metal-binding site; Inositol_monophosphatase

Name of this entry: bpnt1, bisphosphate nucleotidase 1 (Danio rerio).